alpha-tocotrienol (Homo sapiens): relations recorded in Recon X
Pathway Commons derived these pairs by rule from the database's reactions. Any PMIDs belong to those reactions, and may not test the pair.

alpha-tocotrienol is produced from L-ascorbate [PMID 11160563].
alpha-tocotrienol is used to produce L-ascorbate [PMID 11160563].
alpha-tocotrienol reacts with monodehydro-L-ascorbate(1-) [PMID 11160563].